mnx2b (ZFIN:ZDB-GENE-040415-2)
GO-CAM causal activity model. Organism: Danio rerio.

Annotated activities:
- mnx2b has DNA-binding transcription factor activity [sequence similarity: PMID 15063174]
- mnx2b acts causally upstream of or within spinal cord motor neuron cell fate specification [genetic interaction: PMID 23122226]